Aflatoxin biosynthesis
Polyketide mimetics yield structural and mechanistic insights into product template domain function in nonreducing polyketide synthases. Jesus F. Barajas, et al. Proc Natl Acad Sci U S A. 2017 May 23;114(21):E4142-E4148. PMC5448209, F1

Aflatoxin biosynthesis. (A) Domain architecture of the aflatoxin NR-PKS. (B) Biosynthetic pathway of aflatoxin starts with a hexanoyl starter unit and undergoes seven rounds of elongation to yield a C20 linear intermediate 1. Gray and black bars represent diketone groups. The PT domain cyclizes a C4–C9 and C2–C11 reaction 2 that is subsequently aromatized and released by the TE domain 3. Further biosynthetic processing yields aflatoxin B13b. Absence of the TE yields pyrone product 4.
